Left side:
- ascofuranol [ascofuranol(1−)]: CHEBI:146159; formula C23H30ClO5, charge -1; SMILES C/C(=C\Cc1c([O-])c(Cl)c(C)c(C=O)c1O)CC/C=C(\C)[C@@H]1C[C@H](O)C(C)(C)O1
- A [hydrogen acceptor]: CHEBI:13193; formula R, charge 0; SMILES *
Right side:
- ascofuranone [ascofuranone(1−)]: CHEBI:146160; formula C23H28ClO5, charge -1; SMILES C/C(=C\Cc1c([O-])c(Cl)c(C)c(C=O)c1O)CC/C=C(\C)[C@@H]1CC(=O)C(C)(C)O1
- AH2 [hydrogen donor]: CHEBI:17499; formula H2R, charge 0; SMILES [H]*[H]
Reaction SMILES (left to right): [H][C@@]1(/C(C)=C/CC/C(C)=C/CC2=C(O)C(C=O)=C(C)C(Cl)=C2[O-])C[C@H](O)C(C)(C)O1.*>>[H]C(=O)C1=C(C)C(Cl)=C([O-])C(C/C=C(\C)CC/C=C(\C)[C@]2([H])CC(=O)C(C)(C)O2)=C1O.[H]*[H]
Status: approved, chemically balanced.

Enzymes curated in Swiss-Prot (1 proteins, 1 organisms):
- Acremonium egyptiacum (Oospora egyptiaca): ascJ, Short-chain dehydrogenase/reductase ascJ (A0A455R5K2; physiological direction left-to-right; experimental; PMID:30952781, PMID:35418536)

Literature: PMID:30952781

These participants make up RHEA:63112: ascofuranol + A = ascofuranone + AH2
